Equation: a purine D-ribonucleoside + H2O = a purine nucleobase + D-ribose
Left side:
- a purine D-ribonucleoside [purines D-ribonucleoside]: CHEBI:142355; formula C10H11N4O4R2, charge 0; SMILES *C1=Nc2c(ncn2[C@@H]2O[C@H](CO)[C@@H](O)[C@H]2O)C(=*)N1
- H2O [water]: CHEBI:15377; formula H2O, charge 0; SMILES O
Right side:
- a purine nucleobase [purine nucleobase]: CHEBI:26386; formula C5H3N4R2, charge 0; SMILES *C1=Nc2[nH]cnc2C(=*)N1
- D-ribose [D-ribofuranose]: CHEBI:47013; formula C5H10O5, charge 0; SMILES OC[C@H]1OC(O)[C@H](O)[C@@H]1O
Reaction SMILES (left to right): *C1=NC2=C(N=CN2[C@@H]2O[C@H](CO)[C@@H](O)[C@H]2O)C(=*)N1.[H]O[H]>>*/C1=N/C2=C(N=CN2)C(=*)N1.OC[C@H]1OC(O)[C@H](O)[C@@H]1O
Status: approved, chemically balanced.
General form of 4 reaction(s):
- inosine + H2O = hypoxanthine + D-ribose (RHEA:16657)
- adenosine + H2O = D-ribose + adenine (RHEA:18669)
- xanthosine + H2O = D-ribose + xanthine (RHEA:27994)
- guanosine + H2O = guanine + D-ribose (RHEA:30771)

Enzymes curated in Swiss-Prot (3 proteins, 3 organisms):
- Arabidopsis thaliana (Mouse-ear cress): NSH3 (Q8RY23; experimental; PMID:21235647)
- Caenorhabditis elegans: Y43F8C.13 (Q9XWN7; experimental; PMID:12777783, PMID:28218438)
- Dictyostelium discoideum (Social amoeba): iunH (Q7KWM9; curator inference)

Literature: PMID:16630632, PMID:11282633, PMID:8702965, PMID:11854281, PMID:17936095

Enzyme classification: EC 3.2.2.1, purine nucleosidase
Gene Ontology function: GO:0008477 purine nucleosidase activity
Cross-references: MetaCyc PURINE-NUCLEOSIDASE-RXN; KEGG R02341
Rhea entry RHEA:23344.
